TSPOAP1: pathway-derived functional interactions
Reactome functional interaction network. Organism: Homo sapiens.

TSPOAP1 is acted on by [activation, same complex, shared input] UNC13B.
TSPOAP1 is acted on by [activation] APBA1, CASK, LIN7A, LIN7B, LIN7C.
TSPOAP1 is acted on by [catalysis, same complex, shared input] RAB3A, SLC17A7, SLC18A2, SLC18A3, SYT1, VAMP2.
TSPOAP1 is acted on by [expression control] MEF2C.
TSPOAP1 is functionally linked, without direction, to [same complex, shared input] CPLX1, SNAP25, STX1A, STXBP1.
TSPOAP1 is functionally linked, without direction, to [same complex] PPFIA1, PPFIA2, PPFIA3, PPFIA4, RIMS1, TSPO.